EC 3.4.24.B27: ADAM19 (BRENDA)
Reaction: proteolysis of proteins
Class: Hydrolases > Acting on peptide bonds (peptidases) > Metalloendopeptidases
Synonyms: ADAM19 endopeptidase, adamalysin19

Protein in Homo sapiens: studied in [Zhao 2009, Yoshikawa 2011]
Natural substrates and products in Homo sapiens: pro-renin receptor + H2O -> fragments of pro-renin receptor (the pro-renin receptor is cleaved by ADAM19 in the Golgi leading to the secretion of its N-terminal fragment into extracellular space) [Yoshikawa 2011]
Expression in Homo sapiens: down-regulated (mRNA and protein level of ADAM19 in placentas diminishe significantly at mid- and term pregnancy) [Zhao 2009]; up-regulated (mRNA and protein level of ADAM19 in placentas is high at gestational weeks 8-9) [Zhao 2009]
Localisation in Homo sapiens: Golgi apparatus [Yoshikawa 2011]
Source tissue in Homo sapiens: choriocarcinoma cell (in choriocarcinoma cell line JEG-3, the overexpression of ADAM19 leads to diminished cell invasion, as well as increases in cell adhesiveness and the expression of E-cadherin, with no changes in beta-catenin expression) [Zhao 2009]; placenta (ADAM19 is widely distributed in villous cytotrophoblast cells, syncytiotrophoblast cells, column trophoblasts, and villous capillary endothelial cells during early pregnancy. The mRNA and protein level of ADAM19 in placentas is high at gestational weeks 8-9, but diminishes significantly at mid- and term pregnancy) [Zhao 2009]
Names used in Homo sapiens: ADAM19 endopeptidase (recommended name) [Zhao 2009]; adamalysin19 [Zhao 2009]

References:
[Zhao 2009] Zhao, M.; Qiu, W.; Li, Y.; Sang, Q.; Wang, Y. Dynamic change of Adamalysin 19 (ADAM19) in human placentas and its effects on cell invasion and adhesion in human trophoblastic cells (2009), Sci. China C Life Sci., 52, 710-718.
[Yoshikawa 2011] Yoshikawa, A.; Aizaki, Y.; Kusano, K.; Kishi, F.; Susumu, T.; Iida, S.; Ishiura, S.; Nishimura, S.; Shichiri, M.; Senbonmatsu, T. The (pro)renin receptor is cleaved by ADAM19 in the Golgi leading to its secretion into extracellular space (2011), Hypertens. Res., 34, 599-605.